MNXR175661: collagen lysine hydroxylase

Reaction: 2-oxoglutarate + PROCOLLAGEN-L-LYSINE + O2 = CO2 + H(+) + succinate + (5R)-5-hydroxy-L-lysine residue
Mass and charge balanced.
Compounds:
- 2-oxoglutarate (MNXM1368744; chebi:16810), C5H4O5, charge -2, SMILES O=C([O-])CCC(=O)C(=O)[O-]
- PROCOLLAGEN-L-LYSINE (MNXM680790; seedM:cpd27811), C6H14N2O*2, charge 2, SMILES [*][NH2+][C@@H](CCCC[NH3+])C([*])=O
- O2 (MNXM735438; chebi:15379), O2, charge 0, SMILES O=O
- CO2 (MNXM13; chebi:16526), CO2, charge 0, SMILES O=C=O
- H(+) (MNXM1; mnx:PROTON), H, charge 1, SMILES [H+]
- succinate (MNXM25; chebi:30031), C4H4O4, charge -2, SMILES O=C([O-])CCC(=O)[O-]
- (5R)-5-hydroxy-L-lysine residue (MNXM730021; chebi:133442), C6H13N2O2*2, charge 1, SMILES [*]N[C@@H](CC[C@@H](O)C[NH3+])C([*])=O
EC numbers: 1.14.11.4 (procollagen-lysine 5-dioxygenase)

The same reaction in each source database:
- ModelSEED rxn20611 (collagen lysine hydroxylase; L-lysine-[procollagen],2-oxoglutarate:oxygen oxidoreductase (5-hydroxylating); PROCOLLAGEN-LYSINE-5-DIOXYGENASE-RXN.c; lysine hydroxylase; lysine,2-oxoglutarate 5-dioxygenase; lysine-2-oxoglutarate dioxygenase; lysyl hydroxylase; lysylprotocollagen dioxygenase; peptidyl-lysine, 2-oxoglutarate: oxygen oxidoreductase; peptidyllysine, 2-oxoglutarate:oxygen 5-oxidoreductase; procollagen-L-lysine,2-oxoglutarate:oxygen oxidoreductase (5-hydroxylating); procollagen-lysine 5-dioxygenase; protocollagen lysine dioxygenase; protocollagen lysine hydroxylase; protocollagen lysyl hydroxylase): O2 + 2-Oxoglutarate + PROCOLLAGEN-L-LYSINE = CO2 + Succinate + PROCOLLAGEN-5-HYDROXY-L-LYSINE
